1-(4Z,7Z,10Z,13Z,16Z,19Z-docosahexaenoyl)-sn-glycero-3-phosphocholine (cpd40373) in ModelSEED biochemistry

formula C30H50NO7P, charge 0; SMILES CC/C=C\C/C=C\C/C=C\C/C=C\C/C=C\C/C=C\CCC(=O)OC[C@@H](O)COP(=O)([O-])OCC[N+](C)(C)C; InChIKey LSOWKZULVQWMLY-APPDJCNMSA-N

Synonyms: (2R)-3-[(4Z,7Z,10Z,13Z,16Z,19Z)-docosa-4,7,10,13,16,19-hexaenoyloxy]-2-hydroxypropyl 2-(trimethylammonio)ethyl phosphate; 1-Docosahexaenoyl-glycero-3-phosphocholine; LPC 22:6(4Z,7Z,10Z,13Z,16Z,19Z)/0:0; LPC(22:6(4Z,7Z,10Z,13Z,16Z,19Z)/0:0); Lyso(22:6(4Z,7Z,10Z,13Z,16Z,19Z)/0:0); LysoPC 22:6(4Z,7Z,10Z,13Z,16Z,19Z)/0:0; lysophosphatidylcholine(22:6(4Z,7Z,10Z,13Z,16Z,19Z)/0:0)

ChEBI 73873

Formed in:
- Na+ [inside] + 1-(4Z,7Z,10Z,13Z,16Z,19Z-docosahexaenoyl)-sn-glycero-3-phosphocholine [inside] <=> Na+ [outside] + 1-(4Z,7Z,10Z,13Z,16Z,19Z-docosahexaenoyl)-sn-glycero-3-phosphocholine [outside] (rxn51811)